GABA-A receptor (Gabra2, Gabra5, Gabrd)
Organism: Rattus norvegicus
Source: CORUM 5.0

Subunits:
1. Gabra2
2. Gabra5